Peptidoglycan recycling in Vibrio atlanticus (strain LGP32) (Vibrio splendidus (strain Mel32))

Class: Cell wall biogenesis

Member: N-acetylmuramic acid 6-phosphate etherase, gene murQ (VS_0544), UniProt B7VJM5, EC 4.2.1.126
  N-acetyl-D-muramate 6-phosphate + H2O = N-acetyl-D-glucosamine 6-phosphate + (R)-lactate [RHEA:26410]
  Function: Specifically catalyzes the cleavage of the D-lactyl ether substituent of MurNAc 6-phosphate, producing GlcNAc 6-phosphate and D-lactate. Together with AnmK, is also required for the utilization of anhydro-N-acetylmuramic acid (anhMurNAc) either imported from the medium or derived from its own cell wall murein, and thus plays a role in cell wall recycling.
  Evidence for the pathway: by sequence model
Member: N-acetyl-D-glucosamine kinase, gene nagK (VS_1507), UniProt B7VNU4, EC 2.7.1.59
  N-acetyl-D-glucosamine + ATP = N-acetyl-D-glucosamine 6-phosphate + ADP + H(+) [RHEA:17417]
  Function: Catalyzes the phosphorylation of N-acetyl-D-glucosamine (GlcNAc) derived from cell-wall degradation, yielding GlcNAc-6-P.
  Evidence for the pathway: by sequence model
